Pathway figure: The aryl hydrocarbon receptor (AHR) signalling pathway
Paper: The aryl hydrocarbon receptor: a perspective on potential roles in the immune system. Emily A Stevens, et al. Immunology. 2009 Jul;127(3):299-311. PMC2712099, F2
Candidate Homo sapiens genes, from OCR of the figure and alias matching: AHRR, AHR, ARNT

Caption: The aryl hydrocarbon receptor (AHR) signalling pathway. Hydrophobic ligands enter the cell via diffusion through the cell membrane. Ligands bind to the AHR in the cytosol. Ligand binding causes conformational changes leading to nuclear localization sequence (NLS) exposure and the AHR complex translocates to the nucleus. In the nucleus, the AHR binds its heterodimeric partner, the aryl hydrocarbon receptor nuclear translocator (ARNT) and directs transcription from dioxin response elements (DREs), upstream of target genes. Signalling through the AHR is down-regulated by two means, the proteasome and a feed-back pathway involving the aryl hydrocarbon receptor repressor (AHRR). The AHRR is an AHR gene target and its expression is up-regulated by AHR signalling. Signalling by the AHR leads to three biological pathways referred to as the adaptive metabolic pathway, the toxic pathway, and the developmental pathway. ARA9, aryl hydrocarbon receptor associated 9; Hsp90, heat shock protein 90.
